# Fracture, spiral
Organism: Homo sapiens
Source: DisGeNet, disease

Members (13):
1. BMP2, BMP7, DKK1, FAM210A, GDF2, IRX5, LRP5, MEPE, PTH, SLC25A13, SPTBN1, TGFBR2, TNFRSF1B